Schematic representation of sphingosine-1-phosphate (S1P) pathway
Sphingolipid metabolism and drug resistance in ovarian cancer. Kelly M. Kreitzburg, et al. Cancer Drug Resist. ;1:181-197. PMC6936734, Figure 1

Schematic representation of sphingosine-1-phosphate (S1P) pathway. Summary of sphingolipid degradation and synthesis and major components of the S1P metabolic pathway implicated in ovarian cancer progression and drug resistance. SMase: sphingomyelinase; CDase: ceramidase; SPHK1/2: sphingosine kinase 1/2; SPNS2: Spinster homolog 2; ABC transporter: ATP-binding cassette transporters, ABCA1, ABCC1, and ABCG1; S1PR1,2,3,4,5: S1P receptor; SMS: sphingomyelin synthase; GCS: glucosylceramide synthase; GlcCer: glucosylceramide; CERT: ceramide transport protein; SPT: serine palmitoyltransferase; CerS: ceramide synthase; SPPase: S1P Phosphatases

Possible Homo sapiens genes, matched automatically to the figure's text: SPHK1, SPNS2, SMS, SPHK2
